# C4a-C4a:N1b+*-*+N1y:O4a-O4a
KEGG reaction class RC02881 (atom-type changes at the reaction centre, the different atoms and the matched atoms)

## Substrate-product pairs
  Formylmethanofuran / 5-Formyl-5,6,7,8-tetrahydromethanopterin

## Reactions
  Formylmethanofuran + 5,6,7,8-Tetrahydromethanopterin <=> Methanofuran + 5-Formyl-5,6,7,8-tetrahydromethanopterin (R03390)

## Pathways
  Methane metabolism (rn00680)
  Metabolic pathways (rn01100)
  Microbial metabolism in diverse environments (rn01120)
  Carbon metabolism (rn01200)

## Orthologs
  formylmethanofuran--tetrahydromethanopterin N-formyltransferase [EC:2.3.1.101] (K00672)
